References for The Shockwave-mediated Delivery of Paclitaxel Aggregates (SD-PA) Family (TC 1.D.234)

Mi, Z., W. Zhou, H. Yang, L. Cao, M. Li, and Y. Zhou. (2023). Molecular modelling of shockwave-mediated delivery of paclitaxel aggregates across the neuronal plasma membrane. Phys Chem Chem Phys 25: 22055-22062.